MNXR160357: Delta-6 desaturase (16:1(9Z)/18:3(6Z,9Z,12Z))(PC sn-2)

Reaction: Phosphatidylcholine(16:1(9Z)/18:2(9Z,12Z)) (MNXM1093737) + 2 NADH (MNXM10) + 2 Ferricytochrome b5 (MNXM726596) + O2 (MNXM735438) = Phosphatidylcholine(16:1(9Z)/18:3(6Z,9Z,12Z)) (MNXM1093739) + 2 Ferrocytochrome b5 (MNXM726614) + 2 NAD(+) (MNXM8) + 2 H2O (WATER)
Not balanced or not checked.
Compounds:
- Phosphatidylcholine(16:1(9Z)/18:2(9Z,12Z)) (MNXM1093737; biggM:pc1619Z182n6)
- NADH (MNXM10; chebi:57945), C21H27N7O14P2, charge -2, SMILES NC(=O)C1=CN([C@@H]2O[C@H](COP(=O)([O-])OP(=O)([O-])OC[C@H]3O[C@@H](N4C=NC5=C4N=CN=C5N)[C@H](O)[C@@H]3O)[C@@H](O)[C@H]2O)C=CC1
- Ferricytochrome b5 (MNXM726596; biggM:ficytb5)
- O2 (MNXM735438; chebi:15379), O2, charge 0, SMILES O=O
- Phosphatidylcholine(16:1(9Z)/18:3(6Z,9Z,12Z)) (MNXM1093739; biggM:pc1619Z183n6)
- Ferrocytochrome b5 (MNXM726614; biggM:focytb5)
- NAD(+) (MNXM8; chebi:57540), C21H26N7O14P2, charge -1, SMILES NC(=O)C1=CC=C[N+]([C@@H]2O[C@H](COP(=O)([O-])OP(=O)([O-])OC[C@H]3O[C@@H](N4C=NC5=C4N=CN=C5N)[C@H](O)[C@@H]3O)[C@@H](O)[C@H]2O)=C1
- H2O (WATER; mnx:WATER), H2O, charge 0, SMILES [H]O[H]

The same reaction in each source database:
- BiGG PCD6DS_HDE_GLNA_sn2_c (Delta-6 desaturase (16:1(9Z)/18:3(6Z,9Z,12Z))(PC sn-2)): 2 H2O H2O + 2 Nicotinamide adenine dinucleotide + 2 Ferrocytochrome b5 + Phosphatidylcholine(16:1(9Z)/18:3(6Z,9Z,12Z)) = 2 Nicotinamide adenine dinucleotide - reduced + O2 O2 + 2 Ferricytochrome b5 + Phosphatidylcholine(16:1(9Z)/18:2(9Z,12Z))
